Akt (Protein kinase B, PKB) family
Organism: Homo sapiens
Source: scConnect, family

Members (3):
AKT1, AKT2, AKT3